Organism: Homo sapiens

Regulation collected from pathway and interaction resources:
1. ATM (Serine-protein kinase ATM) acts on [this gene product] [SPIKE; PMID 17525332]
2. E2F4 (Transcription factor E2F4) regulates transcription of [this gene product] [ENCODE-proximal, HOCOMOCO, HTRIdb, JASPAR, PAZAR, DoRothEA confidence C; PMID 17531812]
3. Binding partners, no direction known: APP [HINT, InnateDB; PMID 21244100, 21832049]

Intercellular roles and location: intracellular

Target: TCF19
Identifier: Q9Y242
Protein name: Transcription factor 19